MNXR132921: reaction in the MetaNetX namespace

Reaction: xanthine + NADPH = NADP(+) + hypoxanthine
Not balanced or not checked.
Compounds:
- xanthine (MNXM174; chebi:17712), C5H4N4O2, charge 0, SMILES O=C1NC(=O)C2=C(NC=N2)N1
- NADPH (MNXM738702; chebi:57783), C21H26N7O17P3, charge -4, SMILES NC(=O)C1=CN([C@@H]2O[C@H](COP(=O)([O-])OP(=O)([O-])OC[C@H]3O[C@@H](N4C=NC5=C4N=CN=C5N)[C@H](OP(=O)([O-])[O-])[C@@H]3O)[C@@H](O)[C@H]2O)C=CC1
- NADP(+) (MNXM5; chebi:58349), C21H25N7O17P3, charge -3, SMILES NC(=O)C1=CC=C[N+]([C@@H]2O[C@H](COP(=O)([O-])OP(=O)([O-])OC[C@H]3O[C@@H](N4C=NC5=C4N=CN=C5N)[C@H](OP(=O)([O-])[O-])[C@@H]3O)[C@@H](O)[C@H]2O)=C1
- hypoxanthine (MNXM732487; chebi:17368), C5H4N4O, charge 0, SMILES O=C1NC=NC2=C1NC=N2

The same reaction in each source database:
- SABIO-RK 6745: NADP+ + Hypoxanthine = H+ + NADPH + Xanthine
